3-(2-aminophenyl)-3-oxopropanal (cpd39625) in ModelSEED biochemistry

formula C9H9NO2, charge 0; SMILES Nc1ccccc1C(=O)CC=O; InChIKey IDWFMUPAEMSFNQ-UHFFFAOYSA-N

ChEBI 180899

Formed in:
- H2O + O2 + diaminopropiophenone => NH3 + H2O2 + 3-(2-aminophenyl)-3-oxopropanal (rxn54690)
- H2O + Quinolin-4-ol => 3-(2-aminophenyl)-3-oxopropanal (rxn56891)